mmu-miR-1956
Mus musculus, miRTarBase

Content: experimentally tested microRNA to target interactions; genes are those of the organism named

Repressed targets with strong evidence (1):
- Notch1 (notch 1): Luciferase reporter assay, Western blotting, in vitro cullelar assays, Immunofluorescence, qRT-PCR, ELISA, in vivo gain/loss-of-function experiments; PMID 31938051

Weak evidence from HITS-CLIP, PMID 19536157 (1):
Slc41a3

Weak evidence from HITS-CLIP, PMID 21258322 (2):
Fndc7, Zbtb10

Weak evidence from HITS-CLIP, PMID 23142080 (3):
Epb41l4a, Akna, Zfp354a

Weak evidence from HITS-CLIP, PMID 23597149 (1):
- Tmem167 (transmembrane protein 167)

Weak evidence from HITS-CLIP, PMID 25083871 (1):
Trappc13
